Mitotane
Bos taurus, Comparative Toxicogenomics Database, MeSH D008939

Interactions in context:
- [valspodar results in decreased activity of ABCB1 protein] promotes the reaction [Mitotane results in decreased secretion of Hydrocortisone] (PMID 10898547)
